Pathway: CDP-diacylglycerol degradation
Organism: Mycobacterium bovis (strain BCG / Tokyo 172 / ATCC 35737 / TMC 1019)

Class: Phospholipid metabolism

Sub-pathway: phosphatidate from CDP-diacylglycerol
Step 1 of 1: CDP-diacylglycerol pyrophosphatase, gene cdh (JTY_2299), UniProt C1AQK4, EC 3.6.1.26
  a CDP-1,2-diacyl-sn-glycerol + H2O = a 1,2-diacyl-sn-glycero-3-phosphate + CMP + 2 H(+) [RHEA:15221]
  Location: Cell membrane; Single-pass membrane protein
  Evidence for the pathway: by sequence model
